Text mining of the figure suggests these Homo sapiens genes: ZBTB7A, NFKB1, NFKB2, REL, RELA, RELB, BCL2, BAX, CASP1, CASP2, CASP8, CASP9, CASP14, CASP12, CASP3, CASP4, CASP5, CASP6, CASP7, CASP10

Caption: Schematic diagram of possible action mechanism of capsaicin on proliferation and apoptosis in breast cancer.
Paper: Capsaicin Inhibits Proliferation and Induces Apoptosis in Breast Cancer by Down-Regulating FBI-1-Mediated NF-κB Pathway. Maojian Chen, et al. Drug Des Devel Ther. 2021;15:125-140. PMC7811378, Figure 9
Pathway figure: Possible action mechanism of capsaicin on proliferation and apoptosis in breast cancer
